Pathway figure: LncRNAs: Novel Biomarkers for Pancreatic Cancer
Paper: LncRNAs: Novel Biomarkers for Pancreatic Cancer. Soudeh Ghafouri-Fard, et al. Biomolecules. 2021 Nov;11(11):1665. PMC8615627, F1
Text mining of the figure suggests these Homo sapiens genes: XIST, RHO, TF, TRAF6, LINC00462, SMAD4, NODAL, SMAD7, SMAD2, SMAD3, SMAD5, SMAD1, RUNX2, LIMK1, LINC00994

Caption: A schematic diagram shows the role of various lncRNAs in modulating the TGF-β/SMAD signaling pathway in pancreatic cancer. According to this cascade, when bioavailable TGF-β binds a homodimer of TβRII, transphosphorylation of the TβRI can trigger the activation of kinase activity. SMAD proteins, the substrates for TβRI kinases, are downstream of the BMP–analogous ligand–receptor systems. SMAD1, SMAD2, SMAD3, SMAD5, and SMAD8 can bind to membrane-bound serine/threonine receptors and are up-regulated via their kinase function. As a co-factor, the Co-SMAD (SMAD4) can bind to the up-regulated R-SMAD to create a complex that translocates into the nucleus. Consequently, I-SMAD (SMAD7) can deactivate the impacts of R-SMADs [,]. Previous studies have authenticated that several lncRNAs can play an effective role in regulating the TGF-β/SMAD cascade in pancreatic cancer. LINC00462 can up-regulate expression levels of TGFBR1 and TGFBR2 and activate the SMAD2/3 pathway in pancreatic cancer cells through down-regulating miR-665 expression []. Furthermore, lncRNA XIST can promote TGF-β2 expression via inhibiting the expression of miR-141-3p, thus enhancing cell proliferation, migration, and invasion of PC cells []. Green arrows indicate the up-regulation of target genes by lncRNAs; red arrows depict the inhibitory effects of lncRNAs.
